Curated chemical-gene interactions, Comparative Toxicogenomics Database
Organism: Rattus norvegicus

The compound affects the expression of protein:
- Avp (PMID 32032643)

The compound results in increased expression of mRNA:
- Avp (PMID 32032643)

The compound results in increased expression of protein:
- Oxtr (PMID 37844777)

Interactions in context:
- [the compound co-treated with Sodium Chloride, Dietary] results in increased expression of AVP mRNA (PMID 32032643)
- the compound inhibits the reaction [Sodium Chloride, Dietary results in increased expression of AVP mRNA] (PMID 32032643)
- the compound inhibits the reaction [Sodium Chloride, Dietary results in increased expression of AVP protein] (PMID 32032643)
- the compound inhibits the reaction [Sodium Chloride, Dietary results in increased expression of NOS1 mRNA] (PMID 32032643)
- the compound inhibits the reaction [Sodium Chloride, Dietary results in increased expression of NOS1 protein] (PMID 32032643)

Effects on cell and tissue processes:
- the compound results in increased copulation, in Penis (PMID 37844777)
- the compound results in increased negative regulation of oxytocin production, in Brain, Supraoptic Nucleus, Paraventricular Hypothalamic Nucleus, Preoptic Area, Ventral Tegmental Area, Nucleus Accumbens, Amygdala (PMID 37844777)

Compound: octabromodiphenyl ether DE-79 (MeSH C000718047)
